Quinoxalines
Bos taurus, Comparative Toxicogenomics Database, MeSH D011810

Interactions in context:
- XDH protein results in increased oxidation of Quinoxalines (PMID 21939274)
